Brusatol: A potential anti-tumor quassinoid from Brucea javanica
Brusatol: A potential anti-tumor quassinoid from Brucea javanica. Xiao-qi Yu, et al. Chin Herb Med. 2020 Oct;12(4):359-366. PMC9476775, F5

Major mechanisms of brusatol against liver cancer. Brusatol inhibits the PI3K/Akt/mTOR pathway to induce antophagy. CQ, as an autophagy inhibitor, not only inhibits cell autophagy, but also reverses the Brusatol-induced cell apoptosis. Brusatol also regulates EMT with cancer metastasis inhibition.

Automatic matches of the figure's words to Homo sapiens gene names (unchecked): MTOR, CDH1, CDH2, SQSTM1, BAX
